adcyap1b (ZFIN:ZDB-GENE-041010-89)
GO-CAM causal activity model. Organism: Danio rerio.

Annotated activities:
- adcyap1b acts causally upstream of or within brain development [PMID 16888233]
- adcyap1b acts causally upstream of or within camera-type eye development [PMID 16888233]